Biosynthetic pathways of histo–blood group antigens
Both Lewis and Secretor Status Mediate Susceptibility to Rotavirus Infections in a Rotavirus Genotype–Dependent Manner. Johan Nordgren, et al. Clin Infect Dis. 2014 Dec 1;59(11):1567-1573. PMC4650770, F1

Biosynthetic pathways of histo–blood group antigens. The precursors from type 1/2 chain are considered. The antigen names (in gray boxes), genetic loci of glycosyltransferases (in italics), and the glycosidic linkages (in solid lines) are separated by a forward slash (/) to specify the pathway for different chains. The FUT2 and the FUT3 genetic loci driving the biosynthesis of the secretor (Se) and the Lewis (Le) antigens, respectively, are highlighted (in bold).

Text mining of the figure suggests these Homo sapiens genes: GAL, FUT2, FUT1, FUT9, FUT4, FUT3, FUT6, FUT5, H1-2
